KCNIP2 protein (gene KCNIP2, UniProt A6QPA9, BMDBP02791)

Organism: Bos taurus
Type: enzyme
General function: Involved in calcium ion binding

Associated metabolites:
Calcium